MNXR123646: inositol phosphorylceramide mannosyltransferase

Reaction: GDP + H(+) + (4R)-4-hydroxy-N-[(2R)-2-hydroxy-very-long-chain-acyl]-1-O-{[6-O-(alpha-D-mannosyl)-1D-myo-inositol-1-O-yl]hydroxyphosphoryl}sphinganine = GDP-alpha-D-mannose + (4R)-4-hydroxy-N-[(2R)-2-hydroxy-very-long-chain-acyl]-1-O-[(1D-myo-inositol-1-O-yl)hydroxyphosphoryl]sphinganine
Mass and charge balanced.
Compounds:
- GDP (MNXM1103285; chebi:58189), C10H12N5O11P2, charge -3, SMILES NC1=NC2=C(N=CN2[C@@H]2O[C@H](COP(=O)([O-])OP(=O)([O-])[O-])[C@@H](O)[C@H]2O)C(=O)N1
- H(+) (MNXM1; mnx:PROTON), H, charge 1, SMILES [H+]
- (4R)-4-hydroxy-N-[(2R)-2-hydroxy-very-long-chain-acyl]-1-O-{[6-O-(alpha-D-mannosyl)-1D-myo-inositol-1-O-yl]hydroxyphosphoryl}sphinganine (MNXM744072; metacycM:VLC-MIPC), C53H101NO18P*2, charge -1, SMILES [*]CCCCCCCCCCCCCCCCCCCCC[C@H](O)C(=O)N[C@@H](COP(=O)([O-])O[C@@H]1[C@H](O)[C@H](O)[C@@H](O)[C@H](O)[C@H]1O[C@H]1O[C@H](CO)[C@@H](O)[C@H](O)[C@@H]1O)[C@H](O)[C@H](O)CCCCCCCCCCCCCC[*]
- GDP-alpha-D-mannose (MNXM1104188; chebi:57527), C16H23N5O16P2, charge -2, SMILES NC1=NC2=C(N=CN2[C@@H]2O[C@H](COP(=O)([O-])OP(=O)([O-])O[C@H]3O[C@H](CO)[C@@H](O)[C@H](O)[C@@H]3O)[C@@H](O)[C@H]2O)C(=O)N1
- (4R)-4-hydroxy-N-[(2R)-2-hydroxy-very-long-chain-acyl]-1-O-[(1D-myo-inositol-1-O-yl)hydroxyphosphoryl]sphinganine (MNXM738382; metacycM:IPC), C47H91NO13P*2, charge -1, SMILES [*]CCCCCCCCCCCCCCCCCCCCC[C@H](O)C(=O)N[C@@H](COP(=O)([O-])O[C@@H]1[C@H](O)[C@H](O)[C@@H](O)[C@H](O)[C@H]1O)[C@H](O)[C@H](O)CCCCCCCCCCCCCC[*]
EC numbers: 2.4.1.370 (inositol phosphorylceramide mannosyltransferase)

The same reaction in each source database:
- MetaCyc RXN3O-663: GDP-alpha-D-mannose + (4R)-4-hydroxy-N-[(2R)-2-hydroxy-very-long-chain-acyl]-1-O-[(1D-myo-inositol-1-O-yl)hydroxyphosphoryl]sphinganine => (4R)-4-hydroxy-N-[(2R)-2-hydroxy-very-long-chain-acyl]-1-O-{[6-O-(alpha-D-mannosyl)-1D-myo-inositol-1-O-yl]hydroxyphosphoryl}sphinganine + GDP + H+
